MNXR105458: Virtual reaction/potential definition

Reaction: NADPH-redox-potential + NADP(+) = NADPH
Not balanced or not checked.

The same reaction in each source database:
- BiGG r1325 (Virtual reaction/potential definition): Nicotinamide adenine dinucleotide phosphate + NADPH-redox-potential = Nicotinamide adenine dinucleotide phosphate - reduced
- BiGG r1326 (Virtual reaction/potential definition): Nicotinamide adenine dinucleotide phosphate + NADPH-redox-potential = Nicotinamide adenine dinucleotide phosphate - reduced
- BiGG r1327 (Virtual reaction/potential definition): Nicotinamide adenine dinucleotide phosphate + NADPH-redox-potential = Nicotinamide adenine dinucleotide phosphate - reduced
- BiGG r1328 (Virtual reaction/potential definition): Nicotinamide adenine dinucleotide phosphate + NADPH-redox-potential = Nicotinamide adenine dinucleotide phosphate - reduced
